# SEMA4D
Organism: Homo sapiens
Protein name: Semaphorin-4D

Ligands in cell-cell communication lists:
1. CD72 (B-cell differentiation antigen CD72): listed by Baccin 2019 (via LIANA), CellPhoneDB (via LIANA), NicheNet v2, OmniPath ligrecextra; most lists have ligand and receptor the other way round; PMID 11114375, 12882840
2. PLXNB1 (Plexin-B1): listed by Baccin 2019 (via LIANA), CellPhoneDB (via LIANA), HPMR (via LIANA), OmniPath ligrecextra; most lists have ligand and receptor the other way round; PMID 20877282, 11937491, 10520995, 29981480
3. ERBB2 (Receptor tyrosine-protein kinase erbB-2): listed by Baccin 2019 (via LIANA), OmniPath ligrecextra; most lists have ligand and receptor the other way round
4. MET (Hepatocyte growth factor receptor): listed by Cellinker (via LIANA); most lists have ligand and receptor the other way round
5. MET+PLXNB1: listed by Baccin 2019 (via LIANA)
6. PTPRC (Receptor-type tyrosine-protein phosphatase C): listed by OmniPath ligrecextra; most lists have ligand and receptor the other way round; PMID 8955171, 11254687